Pathway: polypeptide chain elongation
Organism: Prochlorococcus marinus (strain MIT 9303)

Class: Protein biosynthesis

Member: Elongation factor P, gene efp (P9303_00301), UniProt A2C5M7
  Location: Cytoplasm
  Function: Involved in peptide bond synthesis. Stimulates efficient translation and peptide-bond synthesis on native or reconstituted 70S ribosomes in vitro. Probably functions indirectly by altering the affinity of the ribosome for aminoacyl-tRNA, thus increasing their reactivity as acceptors for peptidyl transferase.
  Evidence for the pathway: by sequence model
